Pathway figure: Biosynthesis pathway for gangliosides
Paper: Accumulation of Unusual Gangliosides GQ3 and GP3 in Breast Cancer Cells Expressing the GD3 Synthase. Agata Steenackers, et al. Molecules. 2012 Aug;17(8):9559-9572. PMC6268691, F1
Possible Homo sapiens genes, matched automatically to the figure's text: ST8SIA1, B4GALT6, B3GALT4, GATC, GAL

Caption: Biosynthesis pathway for gangliosides. The code names of gangliosides are according to Svennerholm []. Cer: ceramide.
